MNXR163941: DNA-formamidopyrimidine glycosylase

Reaction: a 5'-phospho-[DNA] (MNXM14929) + a 3' phosphooligo-deoxyribonucleotide (MNXM162915) + 2 H(+) (MNXM1) + 8-oxoguanine (MNXM2795) + 4-oxo-2-pentenal (MNXM819006) = a 7,8-dihydro-8-oxoguanine in DNA (MNXM743869) + H2O (WATER)
Mass and charge balanced.
Compounds:
- a 5'-phospho-[DNA] (MNXM14929; metacycM:5-Phospho-DNA), C5H7O9P2*2, charge -3, SMILES [*]OP(=O)([O-])O[C@H]1C[C@H]([*])O[C@@H]1COP(=O)([O-])[O-]
- a 3' phosphooligo-deoxyribonucleotide (MNXM162915; metacycM:3-phosphooligo-deoxyribonucleotides), C5H7O9P2*2, charge -3, SMILES [*]OP(=O)([O-])OC[C@H]1O[C@@H]([*])C[C@@H]1OP(=O)([O-])[O-]
- H(+) (MNXM1; mnx:PROTON), H, charge 1, SMILES [H+]
- 8-oxoguanine (MNXM2795; chebi:52617), C5H5N5O2, charge 0, SMILES NC1=NC2=C(NC(=O)N2)C(=O)N1
- 4-oxo-2-pentenal (MNXM819006; metacycM:CPD-21221), C5H6O2, charge 0, SMILES CC(=O)/C=C/C=O
- a 7,8-dihydro-8-oxoguanine in DNA (MNXM743869; metacycM:DNA-With-GO), C20H25N5O21P4*4, charge -4, SMILES [*]OP(=O)([O-])OC[C@H]1O[C@@H]([*])C[C@@H]1OP(=O)([O-])OC[C@H]1O[C@@H](N2C(=O)NC3=C2N=C(N)NC3=O)C[C@@H]1OP(=O)([O-])OC[C@H]1O[C@@H]([*])C[C@@H]1OP(=O)([O-])O[*]
- H2O (WATER; mnx:WATER), H2O, charge 0, SMILES [H]O[H]
EC numbers: 3.2.2.23 (DNA-formamidopyrimidine glycosylase)

The same reaction in each source database:
- MetaCyc RXN-18435: a 7,8-dihydro-8-oxoguanine in DNA + H2O => 7,8-dihydro-8-oxoguanine + a 5'-phospho-[DNA] + a [DNA]-nucleotide-3'-phosphate + 4-oxo-2-pentenal + 2 H+
